Hemopexin (gene HPX, UniProt P02790, HMDBP01628, locus 11p15.5-p15.4); also called Beta-1B-glycoprotein

Organism: Homo sapiens
Location: Secreted
General function: Involved in heme transporter activity
Specific function: Binds heme and transports it to the liver for breakdown and iron recovery, after which the free hemopexin returns to the circulation
Domains: Hemopexin (PF00045)

Associated metabolites
Heme; Fe2+

References
PMID 19159218, PMID 14702039, PMID 16335952, PMID 14760718, PMID 16740002, PMID 15084671, PMID 19838169, PMID 2842511, PMID 3220477, PMID 2989777, PMID 3855550, PMID 6510521, PMID 6371807, PMID 18211098